One subsystem of Scott2024 - Genome-scale metabolic model of Clostridium luticellarii (BioModels MODEL2411260001), a genome-scale metabolic model of Clostridium luticellarii: 1 reaction and 4 genes.
The model assigns no subsystems; reactions are grouped by the KEGG pathway of their KEGG reaction, so a group may be only a fragment of its pathway.

- Acetyl-CoA + ATP + Bicarbonate -> ADP + H+ + Malonyl CoA + Phosphate in the cytosol. Acetyl-CoA carboxylase (EC 6.4.1.2), encoded by CLJU_RS20735 and CLJU_RS20740 and CLJU_RS20745 and CLJU_RS20755.

Genes: CLJU_RS20735, CLJU_RS20740, CLJU_RS20745, CLJU_RS20755

Subsystem: Tetracycline biosynthesis